Regulon: FabR regulon
Organism: Acinetobacter sp. ADP1
Source: RegPrecise 3
Regulator type: Transcription factor
Regulation mode: repressor
Size: 4 genes in 3 operons
Method: comparative genomics reconstruction; positions are relative to the first gene's start codon
Biological process: Fatty acid biosynthesis
Effector: Unsaturated acyl-CoA; Unsaturated acyl-ACP
Regulator family: TetR
Regulator locus tag: ACIAD1206
Regulog: FabR - Moraxellaceae

Regulated operons:
Operon hyIII
  Site: ACTATACAACTGTATTTT at 47 (score 4.9)
  hyIII (ACIAD2996): COG1272: Predicted membrane protein hemolysin III homolog
Operon desC-desB
  Site: TATATACATGTGTATAAT at -49 (score 6.2)
  desC (ACIAD1207): Flavodoxin reductases (ferredoxin-NADPH reductases) family 1
  desB (ACIAD1208): Acyl-CoA delta-9-desaturase, DesB
Operon fabR2
  Site: ATTATACACATGTATATA at -109 (score 6.2)
  fabR2 (ACIAD1206): Unsaturated fatty acid biosythesis repressor FabR, TetR family
